Signed pathway graph from Reactome. Organism: Homo sapiens.

MCM3 is released or formed from Mcm2-7 complex
MCM5 is released or formed from Mcm2-7 complex
Mcm4:Mcm6:Mcm7 is a complex of Mcm2-7 complex
MCM2 is released or formed from Mcm2-7 complex
Mcm10:active pre-replicative complex is a complex of Mcm10:pre-replicative complex
CDT1 is released or formed from Mcm10:pre-replicative complex
Cdt1:geminin is a complex of GMNN, CDT1

Genes (5): CDT1, GMNN, MCM2, MCM3, MCM5

Pathway: Removal of licensing factors from origins